Pathway figure: The Transcriptional Repressor REST/NRSF modulates Hedgehog Signaling
Paper: The Transcriptional Repressor REST/NRSF modulates Hedgehog Signaling. Keith P. Gates, et al. Dev Biol. ;340(2):293-305. PMC2854301, F9
Possible Homo sapiens genes, matched automatically to the figure's text: REST, GLI1, SHH

Caption: gli2a transcription is directly or indirectly repressed by Rest. When Rest activity is attenuated, more Gli2a protein is produced. Depending on the level of Shh, Gli2a is processed to activator or repressor forms. An alternate model where Rest regulates nuclear transport of GliA and GliR is also consistent with our data.
